2,4,5,3',4'-pentabromobiphenyl
Rattus norvegicus, Comparative Toxicogenomics Database, MeSH C035354

2,4,5,3',4'-pentabromobiphenyl analog results in increased activity of protein:
- Ahr (PMID 28669845)
